Organism: Cryptosporidium parvum Iowa II
Source: Library of Apicomplexan Metabolic Pathways (LAMP)

Enzymes:
- Ribonucleotide di-P reductase; EC Number: 1.17.4.1; Gene id: cgd6_690
- Ribonucleotide reductase; EC Number: 1.17.4.1; Gene id: cgd6_1950
- TRX reductase; EC Number: 1.8.1.9; Gene id: cgd2_4320
- Thymidylate synthetase; EC Number: 2.1.1.45; Gene id: cgd4_4460
- Uracil phosphoribosyltransferase; EC Number: 2.4.2.9; Gene id: cgd1_1900
- Bifunctional uracil phosphoribosyltransferase/uridine kinase; EC Number: 2.4.2.9; 2.7.1.48; Gene id: cgd8_2810
- Thymidine kinase; EC Number: 2.7.1.21; Gene id: cgd5_4440
- Cytidylate kinase; EC Number: 2.7.4.14; Gene id: cgd1_3140
- Nucleoside-diphosphate kinase; EC Number: 2.7.4.6; Gene id: cgd4_1940
- Nucleoside-diphosphate kinase; EC Number: 2.7.4.6; Gene id: cgd5_1470
- dTMP kinase; EC Number: 2.7.4.9; Gene id: cgd5_3630
- UTP-glucose-1-P uridylyltransferase; EC Number: 2.7.7.9; Gene id: cgd4_810
- UTP-glucose-1-P uridylyltransferase; EC Number: 2.7.7.9; Gene id: cgd7_1830
- 5'-nucleotidase; EC Number: 3.1.3.5; Gene id: cgd5_3460
- dCMP deaminase; EC Number: 3.5.4.12; Gene id: cgd2_2780
- Nucleoside-triphosphate pyrophosphatase; EC Number: 3.6.1.19; Gene id: cgd4_4150
- dUTP diphosphatase; EC Number: 3.6.1.23; Gene id: cgd7_5170
- CTP synthase; EC Number: 6.3.4.2; Gene id: cgd5_1710
- Enhancer of rudimentary; EC Number: none; Gene id: cgd2_3910

The pathway described above is: Pyrimidine metabolism (salvage)

The apicomplexans Toxoplasma gondii and Plasmodium falciparum can synthesise pyrimidine de novo from aspartate and glutamine. The Cryptosporidium species cannot synthesise pyrimidines de novo and salvages it from host. T. gondii also possess the salvage mechanisms in addition to de novo synthesis, whereas P. falciparum does not possess salvaging ability. All the six enzymes leading to de novo biosynthesis of UMP present in P. falciparum and T. gondii are absent in Cryptosporidium species.
There are three important pyrimidine salvage enzymes in Cryptosporidia. They are thymidine kinase (TK), a monofunctional uracil phosphoribosyltransferase (UPRT) enzyme and a bifunctional UPRT-uridine kinase (UK) enzyme. Of these the bifunctional UPRT-UK and thymidine kinase enzymes are absent in T. gondii and Neospora caninum, whereas all three salvage enzymes are absent in P. falciparum. The enzyme CTP synthase is present in all apicomplexans and is the only enzyme involved in the conversion of uridine to cytidine nucleotides. The enzyme cytidine deaminase present in both P. falciparum and T. gondii is absent in Cryptosporidia. Another salvage enzyme dCMP deaminase present in T.gondii and absent in P. falciparum is also present in Cryptosporidia. Pyrimidine (uridine) phosphorylase present in Toxoplasma is absent in both Plasmodia and Cryptosporidia. There are biochemical evidences for the expression of active thymidine kinase and uridine kinase enzymes. The presence of active TK was confirmed in Cryptosporidium parvum with bromodeoxyuridine incorporation [1]. Pronounced effects in parasite development seen with nucleoside analogs such as cytosine-arabinoside suggests the activity of uridine kinase [2].

Sources and fates of metabolites:
- substrate Uridine/Cytidine, from Host
- product UTP/CTP, used in Transcription, Many metabolic pathways
- substrate Uracil, from Host
- product dTTP/dCTP, used in DNA replication
- substrate Thymidine, from Host
- substrate Glutamine, from Glutamate metabolism
- product Glutamate, used in Glutamate metabolism
- substrate Methylene-THF, from Recycling of folate
- product DHF, used in Recycling of folate
